Protein: SKT5
Species: Saccharomyces cerevisiae S288C
Database: Gene Ontology annotations (SGD)
Regulator gene: S000000157, Skt5p

Activated targets (1):
- CHS3 (S000000227), chitin synthase CHS3: target of enzyme activator activity, mutant phenotype, PMID 9234668
